RAC1 (ras-related C3 botulinum toxin substrate 1 (rho family, small GTP binding protein Rac1))
Signalling relations curated in SPIKE. Organism: Homo sapiens.

Member of: RACs (family); TNFR1 (complex); Rho GTPases (family)
Upstream: S1P activates (+) RAC1 [Berdyshev 2011, PMID 21304987]
Upstream: Eps8-Abi1-Sos1 activates (+) RAC1. The recruitment of p85 to the Eps8-Abi1-Sos-1 complex and phosphatidylinositol 3, 4, 5  phosphate (PIP3), the catalytic product of PI3K are indispensable for the activation of Rac and Rac-dependent actin remodeling in vivo. [Innocenti 2003, PMID 12515821]
Upstream: PIK3R1 activates (+) RAC1 by indirect [Innocenti 2003, PMID 12515821]
Upstream: PIK3R2 activates (+) RAC1 by indirect [Innocenti 2003, PMID 12515821]
Upstream: PIP3 activates (+) RAC1 by indirect [Innocenti 2003, PMID 12515821]
Upstream: TIAM1 activates (+) RAC1 [Worthylake 2000, PMID 11130063]
Upstream: G beta gamma/C  activates (+) RAC1 by physical interaction [Vogt 2007, PMID 17300916]
Upstream: RALBP1 inhibits (-) RAC1 by physical interaction [Mott 2010, PMID 21686269]
Upstream: ARHGEF19 activates (+) RAC1 [Wang 2004, PMID 15485661]
Upstream: DVL1 activates (+) RAC1 by physical interaction [Rosso 2005, PMID 15608632] [Habas 2003, PMID 12533515]
Upstream: ARHGEF7 activates (+) RAC1 [Gu 2006, PMID 16983070]
Downstream: RAC1 activates (+) MAP3K1 by physical interaction [Fanger 1997, PMID 9305638]
Downstream: RAC1 activates (+) MAP3K4 by physical interaction [Fanger 1997, PMID 9305638]
Downstream: RAC1 activates (+) PAK by physical interaction [Lim 1996, PMID 8973630]
Downstream: RAC1 activates (+) STAT3 by physical interaction [Simon 2000, PMID 11021801]
Downstream: RAC1 activates (+) SET by physical interaction [ten Klooster 2007, PMID 17245428]
Downstream: RAC1 activates (+) PAK1 by physical interaction [Arias-Romero 2010, PMID 20711231] [Martin 1995, PMID 7744004] [Strochlic 2010, PMID 21070974]
Interacts with: KPNA6 (Y2H) [PMID 20936779]; ARHGEF19 [PMID 18256687]; PRKN (IP) [PMID 16169070]; DOCK8 (IP) [PMID 16189514]; IQGAP2 [PMID 8702968]; ARHGDIA (IP) [PMID 10346909, 16189514, 17353931]; CSN2 (Y2H) [PMID 20936779]; NGEF [PMID 18256687]; SH3RF1 (Y2H) [PMID 20936779]; MAGI1 (Y2H) [PMID 20936779]; NCKAP1 [PMID 9148763]; NCF2 (IP) [PMID 7738010, 11090627, 16189514]; ARL2BP (Y2H) [PMID 20936779]; CHN2 [PMID 16628218]; CYBA (IP) [PMID 16189514]; KPNA4 (Y2H) [PMID 20936779]; PAK1 (Y2H) [PMID 7744004, 17145710]; PRKCI (Y2H) [PMID 11260256, 17145710]; FRK [PMID 17318185]; DOCK1 (Y2H) [PMID 12134158, 17145710]; ARHGEF4 (Y2H) [PMID 20936779]; EIF2AK2 [PMID 7738010]; BAIAP2 (IP) [PMID 11130076, 16713569]; PAK5 (IP) [PMID 16189514]; MYH9 (Y2H) [PMID 20936779]
Interacts with: PARD6A (IP) [PMID 11260256, 16189514]; FMNL1 (IP) [PMID 16189514]; ELMO1 (Y2H) [PMID 17145710]; ARHGAP31 (Y2H) [PMID 20936779]; SYNJ2 (Y2H) [PMID 20936779]; NCK1 (IP) [PMID 16189514]; UNKL [PMID 20148946]; PRKCA [PMID 16628218]; ACTB (IP) [PMID 16189514]; CYFIP1 (IP) [PMID 16189514]; IQGAP1 [PMID 8670801]; DVL1 [PMID 12533515, 15608632, 17363564]; MCM3AP (Y2H) [PMID 20936779]; TRAF6 (IP) [PMID 17353931]; SET [PMID 17245428]; SFPQ (Y2H) [PMID 20936779]; TUBA4A (IP) [PMID 16189514]; ACTA1 (IP) [PMID 16189514]; PAK2 (Y2H) [PMID 20936779]; STAU1 [PMID 15121898]; STAT3 (IP) [PMID 11021801, 16189514]; ARHGAP15 [PMID 12650940]; CFAP36 (Y2H) [PMID 20936779]; PTK2 (Y2H) [PMID 20936779]; DOCK2 (Y2H) [PMID 12134158, 17145710]
Interacts with: RAB35 [PMID 19289122]; PIP4K2A [PMID 7629060]; LATS1 (Y2H) [PMID 20936779]; PARD6G (Y2H) [PMID 17145710]; ARHGEF2 (IP) [PMID 16189514]; HPS4 (Y2H) [PMID 20936779]; ARFIP2 (IP) [PMID 8670882, 16189514]; PIK3R1 [PMID 7629060]; RPS6KB1 [PMID 11438723]; RTKN [PMID 18256687]; DEF6 (IP) [PMID 16189514]; ARHGEF7 [PMID 14557270]; ARHGAP33 (Y2H) [PMID 20936779]; RAP1GDS1 (IP) [PMID 16189514]; MTNR1A (Y2H) [PMID 17145710]; RALBP1 (IP) [PMID 16189514]; COG5 (Y2H) [PMID 20936779]; VAV1 [PMID 10727406, 18511940]; WAS (IP) [PMID 8805223, 16189514]; FHOD1 [PMID 15642356]; UBC (Y2H) [PMID 20936779]; SH3BP1 (IP) [PMID 16189514]; PARD6B (Y2H) [PMID 11260256, 17145710]